NFATC2IP: pathway-derived functional interactions
Reactome functional interaction network. Organism: Homo sapiens.

- NFATC2IP is acted on by [expression control] FOS, NFYA, PBX3, SP1.